Malonyl-CoA biosynthesis in Xylella fastidiosa (strain 9a5c)

Class: Lipid metabolism

Sub-pathway: malonyl-CoA from acetyl-CoA
Step 1 of 1: Acetyl-coenzyme A carboxylase carboxyl transferase subunit alpha, gene accA (XF_0203), UniProt Q9PGU5, EC 2.1.3.15
  N(6)-carboxybiotinyl-L-lysyl-[protein] + acetyl-CoA = N(6)-biotinyl-L-lysyl-[protein] + malonyl-CoA [RHEA:54728]
  Location: Cytoplasm
  Function: Component of the acetyl coenzyme A carboxylase (ACC) complex. First, biotin carboxylase catalyzes the carboxylation of biotin on its carrier protein (BCCP) and then the CO(2) group is transferred by the carboxyltransferase to acetyl-CoA to form malonyl-CoA.
  Evidence for the pathway: by sequence model
